RHEA:19709: 1-acylglycerol-3-phosphate O-acyltransferase

Enzyme classification: EC 2.3.1.51, 1-acylglycerol-3-phosphate O-acyltransferase
Equation: a 1-acyl-sn-glycero-3-phosphate + an acyl-CoA = a 1,2-diacyl-sn-glycero-3-phosphate + CoA
Left side:
- a 1-acyl-sn-glycero-3-phosphate [1-acyl-sn-glycerol 3-phosphate(2−)]: CHEBI:57970; formula C4H6O7PR, charge -2; SMILES *C(=O)OC[C@@H](O)COP(=O)([O-])[O-]
- an acyl-CoA [acyl-CoA(4−)]: CHEBI:58342; formula C22H31N7O17P3SR, charge -4; SMILES [1*]C(=O)SCCNC(=O)CCNC(=O)[C@H](O)C(C)(C)COP(=O)([O-])OP(=O)([O-])OC[C@H]1O[C@@H](n2cnc3c(N)ncnc32)[C@H](O)[C@@H]1OP(=O)([O-])[O-]
Right side:
- a 1,2-diacyl-sn-glycero-3-phosphate [1,2-diacyl-sn-glycerol 3-phosphate(2−)]: CHEBI:58608; formula C5H5O8PR2, charge -2; SMILES [1*]C(=O)OC[C@H](COP(=O)([O-])[O-])OC([2*])=O
- CoA [coenzyme A(4−)]: CHEBI:57287; formula C21H32N7O16P3S, charge -4; SMILES CC(C)(COP(=O)([O-])OP(=O)([O-])OC[C@H]1O[C@@H](n2cnc3c(N)ncnc32)[C@H](O)[C@@H]1OP(=O)([O-])[O-])[C@@H](O)C(=O)NCCC(=O)NCCS
Reaction SMILES (left to right): *C(=O)OC[C@@H](O)COP(=O)([O-])[O-].[1*]C(=O)SCCNC(=O)CCNC(=O)[C@H](O)C(C)(C)COP(=O)([O-])OP(=O)([O-])OC[C@H]1O[C@@H](N2C=NC3=C2N=CN=C3N)[C@H](O)[C@@H]1OP(=O)([O-])[O-]>>[1*]C(=O)OC[C@H](COP(=O)([O-])[O-])OC([2*])=O.CC(C)(COP(=O)([O-])OP(=O)([O-])OC[C@H]1O[C@@H](N2C=NC3=C2N=CN=C3N)[C@H](O)[C@@H]1OP(=O)([O-])[O-])[C@@H](O)C(=O)NCCC(=O)NCCS
Status: approved, chemically balanced.
Gene Ontology function: GO:0003841 1-acylglycerol-3-phosphate O-acyltransferase activity
Cross-references: EcoCyc RXN-1623; MetaCyc RXN-1623; KEGG R02241
General form of 24 reaction(s):
- 1-hexadecanoyl-sn-glycero-3-phosphate + (9Z)-octadecenoyl-CoA = 1-hexadecanoyl-2-(9Z-octadecenoyl)-sn-glycero-3-phosphate + CoA (RHEA:33187)
- a 1-acyl-sn-glycero-3-phosphate + hexadecanoyl-CoA = 1-acyl-2-hexadecanoyl-sn-glycero-3-phosphate + CoA (RHEA:33315)
- a 1-acyl-sn-glycero-3-phosphate + octadecanoyl-CoA = a 1-acyl-2-octadecanoyl-sn-glycero-3-phosphate + CoA (RHEA:33319)
- 1-hexadecanoyl-sn-glycero-3-phosphate + (9Z,12Z)-octadecadienoyl-CoA = 1-hexadecanoyl-2-(9Z,12Z-octadecadienoyl)-sn-glycero-3-phosphate + CoA (RHEA:35911)
- 1-hexadecanoyl-sn-glycero-3-phosphate + (5Z,8Z,11Z,14Z)-eicosatetraenoyl-CoA = 1-hexadecanoyl-2-(5Z,8Z,11Z,14Z-eicosatetraenoyl)-sn-glycero-3-phosphate + CoA (RHEA:35915)
- 1-(9Z,12Z)-octadecadienoyl-sn-glycero-3-phosphate + (9Z)-octadecenoyl-CoA = 1-(9Z,12Z)-octadecadienoyl-2-(9Z)-octadecenoyl-sn-glycero-3-phosphate + CoA (RHEA:37135)
- 1-(9Z,12Z,15Z)-octadecatrienoyl-sn-glycero-3-phosphate + (9Z)-octadecenoyl-CoA = 1-(9Z,12Z,15Z)-octadecatrienoyl-2-(9Z)-octadecenoyl-sn-glycero-3-phosphate + CoA (RHEA:37139)
- 1-heptadecanoyl-sn-glycero-3-phosphate + (9Z)-octadecenoyl-CoA = 1-heptadecanoyl-2-(9Z)-octadecenoyl-sn-glycero-3-phosphate + CoA (RHEA:37151)
- heptadecanoyl-CoA + 1-(9Z-octadecenoyl)-sn-glycero-3-phosphate = 1-(9Z)-octadecenoyl-2-heptadecanoyl-sn-glycero-3-phosphate + CoA (RHEA:37155)
- 1-(9Z-octadecenoyl)-sn-glycero-3-phosphate + (9Z,12Z)-octadecadienoyl-CoA = 1-(9Z)-octadecenoyl-2-(9Z,12Z)-octadecadienoyl-sn-glycero-3-phosphate + CoA (RHEA:37159)
- 1-octadecanoyl-sn-glycero-3-phosphate + (9Z)-octadecenoyl-CoA = 1-octadecanoyl-2-(9Z-octadecenoyl)-sn-glycero-3-phosphate + CoA (RHEA:37163)
- 1-(9Z-octadecenoyl)-sn-glycero-3-phosphate + tetradecanoyl-CoA = 1-(9Z)-octadecenoyl-2-tetradecanoyl-sn-glycero-3-phosphate + CoA (RHEA:37171)
- pentadecanoyl-CoA + 1-(9Z-octadecenoyl)-sn-glycero-3-phosphate = 1-(9Z)-octadecenoyl-2-pentadecanoyl-sn-glycero-3-phosphate + CoA (RHEA:37175)
- 1-(6Z,9Z,12Z-octadecatrienoyl)-sn-glycero-3-phosphate + (9Z)-octadecenoyl-CoA = (6Z,9Z,12Z)-octadecatrienoyl-2-(9Z)-octadecenoyl-sn-glycero-3-phosphate + CoA (RHEA:37179)
- 1-eicosanoyl-sn-glycero-3-phosphate + (9Z)-octadecenoyl-CoA = 1-eicosanoyl-2-(9Z)-octadecenoyl-sn-glycero-3-phosphate + CoA (RHEA:37183)
- 1-tetradecanoyl-sn-glycerol 3-phosphate + (9Z)-octadecenoyl-CoA = 1-tetradecanoyl-2-(9Z)-octadecenoyl-sn-glycero-3-phosphate + CoA (RHEA:37187)
- 1-hexadecanoyl-sn-glycero-3-phosphate + (9Z)-hexadecenoyl-CoA = 1-hexadecanoyl-2-[(9Z)-hexadec-9-enoyl]-sn-glycero-3-phosphate + CoA (RHEA:37223)
- a 1-acyl-sn-glycero-3-phosphate + (9Z)-octadecenoyl-CoA = a 1-acyl-2-(9Z-octadecenoyl)-sn-glycero-3-phosphate + CoA (RHEA:37427)
- a 1-acyl-sn-glycero-3-phosphate + (9Z,12Z)-octadecadienoyl-CoA = a 1-acyl-2-(9Z,12Z)-octadecadienoyl-sn-glycero-3-phosphate + CoA (RHEA:37435)
- a 1-acyl-sn-glycero-3-phosphate + (5Z,8Z,11Z,14Z)-eicosatetraenoyl-CoA = a 1-acyl-2-(5Z,8Z,11Z,14Z)-eicosatetraenoyl-sn-glycero-3-phosphate + CoA (RHEA:37439)
- eicosanoyl-CoA + 1-(9Z-octadecenoyl)-sn-glycero-3-phosphate = 1-(9Z)-octadecenoyl-2-eicosanoyl-sn-glycero-3-phosphate + CoA (RHEA:37451)
- nonadecanoyl-CoA + 1-(9Z-octadecenoyl)-sn-glycero-3-phosphate = 1-(9Z)-octadecenoyl-2-nonadecanoyl-sn-glycero-3-phosphate + CoA (RHEA:37595)
- (11Z)-octadecenoyl-CoA + 1-(9Z-octadecenoyl)-sn-glycero-3-phosphate = 1-(9Z)-octadecenoyl-2-(11Z)-octadecenoyl-sn-glycero-3-phosphate + CoA (RHEA:37603)
- (6Z)-octadecenoyl-CoA + 1-(9Z-octadecenoyl)-sn-glycero-3-phosphate = 1-(9Z)-octadecenoyl-2-(6Z)-octadecenoyl-sn-glycero-3-phosphate + CoA (RHEA:37607)

Enzymes curated in Swiss-Prot (88 proteins, 36 organisms):
- Arabidopsis thaliana (Mouse-ear cress): At4g24160, 1-acylglycerol-3-phosphate O-acyltransferase (O22975; experimental; PMID:19700561); LPAT1, 1-acyl-sn-glycerol-3-phosphate acyltransferase LPAT1, chloroplastic (Q8GXU8; physiological direction left-to-right; experimental; PMID:14976237); LPAT4, Probable 1-acyl-sn-glycerol-3-phosphate acyltransferase 4 (Q8L4Y2); LPEAT1, Lysophospholipid acyltransferase LPEAT1 (Q8L7R3; physiological direction left-to-right; experimental; PMID:19445718); LPAT2, 1-acyl-sn-glycerol-3-phosphate acyltransferase 2 (Q8LG50; experimental; PMID:15772283); LPAT5, Probable 1-acyl-sn-glycerol-3-phosphate acyltransferase 5 (Q9LHN4); LPAT3, 1-acyl-sn-glycerol-3-phosphate acyltransferase 3 (Q9SYC8; experimental; PMID:15772283)
- Brassica napus (Rape): BAT2, 1-acyl-sn-glycerol-3-phosphate acyltransferase BAT2, chloroplastic (Q9LLY4; physiological direction left-to-right; experimental; PMID:10398728); LPAT2, 1-acyl-sn-glycerol-3-phosphate acyltransferase 2 (Q9XFW4)
- Escherichia coli (strain K12): plsC, 1-acyl-sn-glycerol-3-phosphate acyltransferase (P26647); yihG, 1-acylglycerol-3-phosphate O-acyltransferase YihG (P32129; physiological direction left-to-right; experimental; PMID:32403425)
- Homo sapiens (Human): AGPAT2, 1-acyl-sn-glycerol-3-phosphate acyltransferase beta (O15120; physiological direction left-to-right; experimental; PMID:15629135, PMID:19075029, PMID:21873652, PMID:9242711); GPAT3, Glycerol-3-phosphate acyltransferase 3 (Q53EU6; physiological direction left-to-right; experimental; PMID:19318427); GPAT2, Glycerol-3-phosphate acyltransferase 2, mitochondrial (Q6NUI2; physiological direction left-to-right; by similarity); LCLAT1, Lysocardiolipin acyltransferase 1 (Q6UWP7; physiological direction left-to-right; experimental; PMID:16620771); MBOAT2, Membrane-bound glycerophospholipid O-acyltransferase 2 (Q6ZWT7; physiological direction left-to-right; experimental; PMID:18772128); LPCAT2, Lysophosphatidylcholine acyltransferase 2 (Q7L5N7; experimental; PMID:20363836); LPCAT1, Lysophosphatidylcholine acyltransferase 1 (Q8NF37; by similarity); ABHD5, 1-acylglycerol-3-phosphate O-acyltransferase ABHD5 (Q8WTS1; physiological direction left-to-right; experimental; PMID:18606822); AGPAT1, 1-acyl-sn-glycerol-3-phosphate acyltransferase alpha (Q99943; physiological direction left-to-right; experimental; PMID:21873652, PMID:9461603); AGPAT4, 1-acyl-sn-glycerol-3-phosphate acyltransferase delta (Q9NRZ5; physiological direction left-to-right; by similarity); AGPAT3, 1-acyl-sn-glycerol-3-phosphate acyltransferase gamma (Q9NRZ7; physiological direction left-to-right; experimental; PMID:21173190); PNPLA3, 1-acylglycerol-3-phosphate O-acyltransferase PNPLA3 (Q9NST1; experimental; PMID:21878620, PMID:22560221); AGPAT5, 1-acyl-sn-glycerol-3-phosphate acyltransferase epsilon (Q9NUQ2; physiological direction left-to-right; experimental; PMID:21173190)
- Mus musculus (Mouse): Agpat1, 1-acyl-sn-glycerol-3-phosphate acyltransferase alpha (O35083; physiological direction left-to-right; by similarity); Gpat2, Glycerol-3-phosphate acyltransferase 2, mitochondrial (Q14DK4; physiological direction left-to-right; experimental; PMID:22905194); Lpcat1, Lysophosphatidylcholine acyltransferase 1 (Q3TFD2; by similarity); Lclat1, Lysocardiolipin acyltransferase 1 (Q3UN02; physiological direction left-to-right; by similarity); Lpcat2, Lysophosphatidylcholine acyltransferase 2 (Q8BYI6; by similarity); Gpat3, Glycerol-3-phosphate acyltransferase 3 (Q8C0N2; physiological direction left-to-right; by similarity); Agpat2, 1-acyl-sn-glycerol-3-phosphate acyltransferase beta (Q8K3K7; physiological direction left-to-right; experimental; PMID:15367102); Agpat4, 1-acyl-sn-glycerol-3-phosphate acyltransferase delta (Q8K4X7; physiological direction left-to-right; experimental; PMID:15367102, PMID:24333445); Pnpla3, 1-acylglycerol-3-phosphate O-acyltransferase Pnpla3 (Q91WW7; experimental; PMID:22560221); Agpat5, 1-acyl-sn-glycerol-3-phosphate acyltransferase epsilon (Q9D1E8; physiological direction left-to-right; experimental; PMID:15367102); Agpat3, 1-acyl-sn-glycerol-3-phosphate acyltransferase gamma (Q9D517; physiological direction left-to-right; experimental; PMID:15367102, PMID:19114731); Abhd5, 1-acylglycerol-3-phosphate O-acyltransferase ABHD5 (Q9DBL9; physiological direction left-to-right; by similarity)
- Rattus norvegicus (Rat): Gpat2, Glycerol-3-phosphate acyltransferase 2, mitochondrial (D3ZI76; physiological direction left-to-right; by similarity); Lpcat2, Lysophosphatidylcholine acyltransferase 2 (P0C1Q3; by similarity); Lpcat1, Lysophosphatidylcholine acyltransferase 1 (Q1HAQ0; experimental; PMID:16864775); Mboat2, Membrane-bound glycerophospholipid O-acyltransferase 2 (Q3T1J2; physiological direction left-to-right; by similarity); Gpat3, Glycerol-3-phosphate acyltransferase 3 (Q4V8J4; physiological direction left-to-right; by similarity); Abhd5, 1-acylglycerol-3-phosphate O-acyltransferase ABHD5 (Q6QA69; physiological direction left-to-right; by similarity); Agpat4, 1-acyl-sn-glycerol-3-phosphate acyltransferase delta (Q924S1; physiological direction left-to-right; by similarity)
- Saccharomyces cerevisiae (strain ATCC 204508 / S288c) (Baker's yeast): SLC1, 1-acyl-sn-glycerol-3-phosphate acyltransferase (P33333; physiological direction left-to-right and right-to-left; experimental; PMID:18154737, PMID:26643989, PMID:9401016); LOA1, Lysophosphatidic acid:oleoyl-CoA acyltransferase 1 (Q06508; physiological direction left-to-right; experimental; PMID:22090344); ALE1, Lysophospholipid acyltransferase (Q08548; physiological direction left-to-right; experimental; PMID:17890783, PMID:18154737, PMID:26643989); ICT1, 1-acylglycerol-3-phosphate O-acyltransferase ICT1 (Q12385)
- Zea mays (Maize): PLS1, 1-acyl-sn-glycerol-3-phosphate acyltransferase PLS1 (Q41745; experimental; PMID:7948871)
- Borreliella burgdorferi (strain ATCC 35210 / DSM 4680 / CIP 102532 / B31) (Borrelia burgdorferi): plsC, 1-acyl-sn-glycerol-3-phosphate acyltransferase (Q59188)
- Bos taurus (Bovine): AGPAT4, 1-acyl-sn-glycerol-3-phosphate acyltransferase delta (Q5E9R2; physiological direction left-to-right; by similarity); AGPAT1, 1-acyl-sn-glycerol-3-phosphate acyltransferase alpha (Q95JH2; physiological direction left-to-right; by similarity)
- Brassica oleracea (Wild cabbage): LPAT2, 1-acyl-sn-glycerol-3-phosphate acyltransferase 2 (Q6IWY1)
- Caenorhabditis elegans: acl-12, Putative 1-acyl-sn-glycerol-3-phosphate acyltransferase acl-12 (Q11087); acl-2, Putative 1-acyl-sn-glycerol-3-phosphate acyltransferase acl-2 (Q22267); acl-1, Putative 1-acyl-sn-glycerol-3-phosphate acyltransferase acl-1 (Q93841)
- Chlamydomonas reinhardtii (Chlamydomonas smithii): CHLREDRAFT_174358, 1-acyl-sn-glycerol-3-phosphate acyltransferase CHLREDRAFT_174358 (A8J0J0; by similarity)
- Cocos nucifera (Coconut palm): 1-acyl-sn-glycerol-3-phosphate acyltransferase (Q42670)
- Danio rerio (Zebrafish) (Brachydanio rerio): agpat9l, Glycerol-3-phosphate acyltransferase 3-like (A3KGT9); lpcat1, Lysophosphatidylcholine acyltransferase 1 (Q1LWG4; by similarity); lpcat2, Lysophosphatidylcholine acyltransferase 2 (Q502J0; by similarity); gpat3, Glycerol-3-phosphate acyltransferase 3 (Q6DG38; physiological direction left-to-right; by similarity); lclat1, Lysocardiolipin acyltransferase 1 (Q6NYV8; physiological direction left-to-right; by similarity)
- Gallus gallus (Chicken): LCLAT1, Lysocardiolipin acyltransferase 1 (Q5F3X0; physiological direction left-to-right; by similarity); mboat2, Membrane-bound glycerophospholipid O-acyltransferase 2 (Q5ZKL6; physiological direction left-to-right; by similarity); GPAT3, Glycerol-3-phosphate acyltransferase 3 (Q5ZLL8; physiological direction left-to-right; by similarity)
- Haemophilus influenzae (strain ATCC 51907 / DSM 11121 / KW20 / Rd): plsC, 1-acyl-sn-glycerol-3-phosphate acyltransferase (P44848)
- Helicobacter pylori (strain ATCC 700392 / 26695) (Campylobacter pylori): plsC, 1-acyl-sn-glycerol-3-phosphate acyltransferase (O25903)
- Helicobacter pylori (strain J99 / ATCC 700824) (Campylobacter pylori J99): plsC, 1-acyl-sn-glycerol-3-phosphate acyltransferase (Q9ZJN8)
- Limnanthes alba (White meadowfoam): 1-acyl-sn-glycerol-3-phosphate acyltransferase (Q42868)
- Limnanthes douglasii (Douglas' meadowfoam): PLSC, 1-acyl-sn-glycerol-3-phosphate acyltransferase (Q42870)
- Macaca fascicularis (Crab-eating macaque) (Cynomolgus monkey): AGPAT4, 1-acyl-sn-glycerol-3-phosphate acyltransferase delta (Q4R581; physiological direction left-to-right; by similarity)
- Mycoplasmoides genitalium (strain ATCC 33530 / DSM 19775 / NCTC 10195 / G37) (Mycoplasma genitalium): plsC, Probable 1-acyl-sn-glycerol-3-phosphate acyltransferase (Q49402)
- Mycoplasmoides pneumoniae (strain ATCC 29342 / M129 / Subtype 1) (Mycoplasma pneumoniae): plsC, Probable 1-acyl-sn-glycerol-3-phosphate acyltransferase (P75479)
- Neisseria gonorrhoeae: plsC, 1-acyl-sn-glycerol-3-phosphate acyltransferase (Q59601)
- Neisseria meningitidis serogroup A / serotype 4A (strain DSM 15465 / Z2491): plsC, 1-acyl-sn-glycerol-3-phosphate acyltransferase (Q9JU41)
- Neisseria meningitidis serogroup B (strain ATCC BAA-335 / MC58): plsC, 1-acyl-sn-glycerol-3-phosphate acyltransferase (Q9JZ47)
- Oryza sativa subsp. japonica (Rice): Os09g0520200, Probable 1-acylglycerol-3-phosphate O-acyltransferase (Q0J0A4)
- Ovis aries (Sheep): AGPAT1, 1-acyl-sn-glycerol-3-phosphate acyltransferase alpha (Q95JH0; physiological direction left-to-right; by similarity)
- Pongo abelii (Sumatran orangutan) (Pongo pygmaeus abelii): AGPAT4, 1-acyl-sn-glycerol-3-phosphate acyltransferase delta (Q5R757; physiological direction left-to-right; by similarity); AGPAT3, 1-acyl-sn-glycerol-3-phosphate acyltransferase gamma (Q5RA57; physiological direction left-to-right; by similarity); ABHD5, 1-acylglycerol-3-phosphate O-acyltransferase ABHD5 (Q5RBI4; physiological direction left-to-right; by similarity)
- Pseudomonas aeruginosa (strain ATCC 15692 / DSM 22644 / CIP 104116 / JCM 14847 / LMG 12228 / 1C / PRS 101 / PAO1): lptA, 1-acyl-sn-glycerol-3-phosphate acyltransferase (Q9I7C1; by similarity)
- Salmonella typhi: plsC, 1-acyl-sn-glycerol-3-phosphate acyltransferase (P0A258)
- Salmonella typhimurium (strain LT2 / SGSC1412 / ATCC 700720): plsC, 1-acyl-sn-glycerol-3-phosphate acyltransferase (P0A257)
- Schizosaccharomyces pombe (strain 972 / ATCC 24843) (Fission yeast): ale1, Lysophospholipid acyltransferase (O42916); vps66, Putative lysophosphatidic acid:oleoyl-CoA acyltransferase (Q9US27)
- Sus scrofa (Pig): ABHD5, 1-acylglycerol-3-phosphate O-acyltransferase ABHD5 (Q5EE05; physiological direction left-to-right; by similarity)
- Xenopus laevis (African clawed frog): gpat3, Glycerol-3-phosphate acyltransferase 3 (Q68F37; physiological direction left-to-right; by similarity)

Literature: PMID:22560221, PMID:16620771, PMID:22905194
